Pathway figure: 14-3-3 negatively regulates Hippo pathway signaling
Paper: 14-3-3 Proteins: Diverse Functions in Cell Proliferation and Cancer Progression. Alyson K. Freeman, et al. Semin Cell Dev Biol. ;22(7):681-687. PMC3221730, Fig. 2
Automatic matches of the figure's words to Homo sapiens gene names (unchecked): YY1AP1, YAP1, NPHP4, YWHAQ, LAT

Caption: 14-3-3 negatively regulates Hippo pathway signaling. (A) In the canonical Hippo pathway, Lats generates a phosphorylation-dependent 14-3-3 binding site on YAP/TAZ under conditions of high cell density. The binding of 14-3-3 sequesters YAP/TAZ in the cytosol. NPHP4 can complete with YAP/TAZ for Lats binding, thus blocking Lats-mediated phosphorylation of YAP/TAZ and 14-3-3 binding. (B) In non-canonical Hippo signaling, α-catenin forms a complex with 14-3-3-bound YAP under high cell density, thus stabilizing the 14-3-3/YAP interaction. Under low cell density conditions, PP2A dephosphorylates the 14-3-3 docking site on YAP, resulting in its nuclear import.
